Organism: Homo sapiens
Source: miRTarBase
Content: experimentally tested microRNA to target interactions; genes are those of the organism named

Weak evidence from HITS-CLIP, PMID 19536157 (3):
- ZNF281 (zinc finger protein 281)
- CACNB2 (calcium voltage-gated channel auxiliary subunit beta 2)
- HLX (H2.0 like homeobox)

Weak evidence from HITS-CLIP, PMID 21572407 (1):
- UGT2B4 (UDP glucuronosyltransferase family 2 member B4)

Weak evidence from HITS-CLIP, PMID 23313552 (3):
HBS1L TEX261 RIMKLB

Weak evidence from HITS-CLIP, PMID 23824327 (7):
CBX8 LAT2 MSI1 MYO1H OSMR SAMD9L TMED4

Weak evidence from HITS-CLIP, PMID 27418678 (1):
- KLHL3 (kelch like family member 3)

Weak evidence from PAR-CLIP, PMID 20371350 (6):
- IL21R (interleukin 21 receptor)
- CCDC137 (coiled-coil domain containing 137)
- PPFIA4 (PPFI scaffold protein A4)
- EIF4A2 (eukaryotic translation initiation factor 4A2)
- TMEM69 (transmembrane protein 69)
- CACNA1C (calcium voltage-gated channel subunit alpha1 C)

Weak evidence from PAR-CLIP, PMID 21572407 (3):
VAT1, HMGA2, HAND1

Weak evidence from PAR-CLIP, PMID 22012620 (4):
BCL11A, HNRNPD, RPRD2, SCIN

Weak evidence from PAR-CLIP, PMID 22100165 (5):
- CHD7 (chromodomain helicase DNA binding protein 7)
- CNKSR3 (CNKSR family member 3)
- DRAXIN (dorsal inhibitory axon guidance protein)
- GTPBP4 (GTP binding protein 4)
- KCNN3 (potassium calcium-activated channel subfamily N member 3)

Weak evidence from PAR-CLIP, PMID 23446348 (9):
MAPK1, PPP1R9B, RTL8A, DYNAP, CERS2, NAGK, NFIB, YIPF4, FAM168A

Weak evidence from PAR-CLIP, PMID 23592263 (30):
RGS16, SLC29A2, TRIM28, MARCKSL1, YARS1, RRAD, MARK2, RAC1, DCAF15, APH1A, PTPN14, TNRC6A, STS, VPS72, THBS1, SERINC1, DUSP18, SLC38A2, CIAPIN1, LCOR, ZNF740, SUMO1, UNC5B, TCOF1, TNFAIP1,
LMBR1L, SAMD4B, TPP1, IFNLR1, HLA-A

Weak evidence from PAR-CLIP, PMID 24398324 (1):
SRCAP

Weak evidence from PAR-CLIP, PMID 26701625 (24):
- MLLT1 (MLLT1 super elongation complex subunit)
- RHBDD1 (rhomboid domain containing 1)
- LUZP1 (leucine zipper protein 1)
- HOXB6 (homeobox B6)
- CBX5 (chromobox 5)
- SLC25A23 (solute carrier family 25 member 23)
- MICOS10-NBL1 (MICOS10-NBL1 readthrough)
- ZNF764 (zinc finger protein 764)
- CFL1 (cofilin 1)
- HOXA7 (homeobox A7)
- CPSF7 (cleavage and polyadenylation specific factor 7)
- AKT1S1 (AKT1 substrate 1)
- NACC1 (nucleus accumbens associated 1)
- NBL1 (NBL1, DAN family BMP antagonist)
- NFIC (nuclear factor I C)
- ZBTB20 (zinc finger and BTB domain containing 20)
- NPLOC4 (NPL4 homolog, ubiquitin recognition factor)
- ARRB2 (arrestin beta 2)
- FKBP8 (FKBP prolyl isomerase 8)
- COPZ1 (coat protein complex I subunit zeta 1)
- NIPA2 (NIPA magnesium transporter 2)
- PYCR1 (pyrroline-5-carboxylate reductase 1)
- RHOC (ras homolog family member C)
- RPS6KA4 (ribosomal protein S6 kinase A4)

Weak evidence from PAR-CLIP, PMID 27292025 (5):
CRK, SPON2, PNPLA7, TRMT112, CYRIA

microRNA: hsa-miR-6857-5p
